Organism: Phaeodactylum tricornutum (strain CCAP 1055/1)

Sub-pathway: lanosterol from farnesyl diphosphate
Member: Alternative squalene epoxidase, gene PHATRDRAFT_45494, UniProt B7FXW1, EC 1.14.19.-
  squalene + 2 Fe(II)-[cytochrome b5] + O2 + 2 H(+) = (S)-2,3-epoxysqualene + 2 Fe(III)-[cytochrome b5] + H2O [RHEA:58916] PMID:30478288
  Cofactors: Fe cation
  Regulation: The activity of this enzyme is not inhibited by terbinafine, an established inhibitor of the conventional flavoprotein squalene epoxidase.
  Location: Endoplasmic reticulum membrane; Multi-pass membrane protein
  Evidence for the pathway: curator inference (PMID:30478288)

Pathway: lanosterol biosynthesis (terpene metabolism) in Phaeodactylum tricornutum (strain CCAP 1055/1).
